RBP-J functions as a key negative regulator of osteoclastogenesis and inflammatory bone resorption
TNF and Bone Remodeling. Baohong Zhao. Curr Osteoporos Rep. 2017 Jun;15(3):126-134. PMC6408950, Fig. 1

RBP-J functions as a key negative regulator of osteoclastogenesis and inflammatory bone resorption. RBP-J suppresses NFATc1 induction by attenuating c-Fos activation and suppressing induction of Blimp1, thereby preventing downregulation of transcriptional repressor, IRF-8, that blocks osteoclast differentiation. RBP-J also restrains ITAM signaling and limits crosstalk between RANK or TNFR and ITAM-associated receptors by suppressing PLCγ2 expression and keeping PLCγ2-calcium signaling in a repressed basal state in a TGF-β-dependent pathway

Text mining of the figure suggests these Homo sapiens genes: PLCG2, NFATC1, TNF
